A pathway curated in 20 organisms.

Members:
- Lycopene elongase/hydratase (EC 2.5.1.150), 3 proteins: all-trans-lycopene + dimethylallyl diphosphate + H2O = dihydroisopentenyldehydrorhodopin + diphosphate; isopentenyldehydrorhodopin + dimethylallyl diphosphate + H2O = dihydrobisanhydrobacterioruberin + diphosphate
- Phytoene desaturase (EC 1.3.99.-), 2 proteins: 15-cis-phytoene + A = all-trans-phytofluene + AH2; all-trans-phytofluene + A = all-trans-zeta-carotene + AH2; all-trans-zeta-carotene + A = all-trans-neurosporene + AH2; all-trans-neurosporene + A = all-trans-lycopene + AH2
- Torulene dioxygenase (EC 1.13.11.59), 2 proteins: torulene + O2 = 4'-apo-beta-carotenal + 3-methyl-2-butenal
- 1-hydroxycarotenoid 3,4-desaturase (EC 1.3.99.27), 2 proteins: rhodopin + A = (3E)-3,4-didehydrorhodopin + AH2; 1'-hydroxy-gamma-carotene + A = 1'-hydroxytorulene + AH2; 1-hydroxy-all-trans-1,2-dihydro-neurosporene + A = demethylspheroidene + AH2; 1,1'-dihydroxy-1,1',2,2'-tetrahydroneurosporene + A = 1'-hydroxy-demethylspheroidene + AH2; 1,1'-dihydroxy-1,1',2,2'-tetrahydrolycopene + A = 1,1'-dihydroxy-3,4-didehydro-1,2-dihydrolycopene + AH2
- Lycopene elongase/hydratase (EC 2.5.1.149), 2 proteins: all-trans-lycopene + dimethylallyl diphosphate + A + H2O = nonaflavuxanthin + AH2 + diphosphate; nonaflavuxanthin + dimethylallyl diphosphate + A + H2O = flavuxanthin + AH2 + diphosphate
- Phytoene desaturase (neurosporene-forming) (EC 1.3.99.28), 2 proteins: 15-cis-phytoene + 3 A = all-trans-neurosporene + 3 AH2
- Carotenoid phi-ring synthase (EC 1.3.99.39), 2 proteins: a carotenoid beta-end derivative + 2 A = a carotenoid phi-end derivative + 2 AH2
- 4,4'-diapolycopene aldehyde oxidase (EC 1.2.99.10), 1 protein: all-trans-4,4'-diapolycopen-4-al + A + H2O = all-trans-4,4'-diapolycopen-4-oate + AH2 + H(+); all-trans-4,4'-diapolycopene-4,4'-dial + 2 A + 2 H2O = all-trans-4,4'-diapolycopene-4,4'-dioate + 2 AH2 + 2 H(+)
- 4,4'-diapophytoene desaturase (4,4'-diapolycopene-forming) (EC 1.3.8.2), 1 protein: 15-cis-4,4'-diapophytoene + 4 FAD + 4 H(+) = all-trans-4,4'-diapolycopene + 4 FADH2
- 4,4'-diapolycopene oxygenase (EC 1.14.99.44, 1.14.99.-), 1 protein: all-trans-4,4'-diapolycopene + 4 AH2 + 4 O2 = all-trans-4,4'-diapolycopene-4,4'-dial + 4 A + 6 H2O; all-trans-4,4'-diaponeurosporene + 2 AH2 + 2 O2 = 4,4'-diaponeurosporenal + 2 A + 3 H2O
- Beta-carotene 4-ketolase 3 (EC 1.14.99.63), 1 protein: echinenone + 2 AH2 + 2 O2 = canthaxanthin + 2 A + 3 H2O; all-trans-beta-carotene + 2 AH2 + 2 O2 = echinenone + 2 A + 3 H2O
- Beta-carotene 4-ketolase (EC 1.14.99.63), 1 protein: echinenone + 2 AH2 + 2 O2 = canthaxanthin + 2 A + 3 H2O; all-trans-beta-carotene + 2 AH2 + 2 O2 = echinenone + 2 A + 3 H2O
- Carotenoid dioxygenase (EC 1.13.11.59), 1 protein: torulene + O2 = 4'-apo-beta-carotenal + 3-methyl-2-butenal
- Carotenoid dioxygenase carX (EC 1.13.11.63), 1 protein: all-trans-beta-carotene + O2 = 2 all-trans-retinal
- Carotenoid 3,4-desaturase (EC 1.3.99.37), 1 protein: dihydroisopentenyldehydrorhodopin + A = isopentenyldehydrorhodopin + AH2; dihydrobisanhydrobacterioruberin + A = bisanhydrobacterioruberin + AH2
- Bisanhydrobacterioruberin hydratase (EC 4.2.1.161), 1 protein: bacterioruberin = bisanhydrobacterioruberin + 2 H2O
- 4,4'-diapolycopene-4,4'-dial dehydrogenase (EC 1.2.99.10), 1 protein: all-trans-4,4'-diapolycopene-4,4'-dial + 2 A + 2 H2O = all-trans-4,4'-diapolycopene-4,4'-dioate + 2 AH2 + 2 H(+)
- 4,4'-diapolycopen-4-al dehydrogenase (EC 1.2.99.10), 1 protein: all-trans-4,4'-diapolycopen-4-al + A + H2O = all-trans-4,4'-diapolycopen-4-oate + AH2 + H(+)
- Putative C(50) carotenoid beta-cyclase subunit A (EC 5.5.1.-), 1 protein
- C(50) beta-cyclic carotenoids biosynthesis protein LbtBC (EC 5.5.1.-, 2.5.1.150), 1 protein: all-trans-lycopene + dimethylallyl diphosphate + H2O = dihydroisopentenyldehydrorhodopin + diphosphate; isopentenyldehydrorhodopin + dimethylallyl diphosphate + H2O = dihydrobisanhydrobacterioruberin + diphosphate

Pathway: Carotenoid biosynthesis.
